Curated chemical-gene interactions, Comparative Toxicogenomics Database
Organism: Danio rerio

The compound results in increased expression of mRNA:
- gpx1a, sod2, tlr3 (PMID 28806546)

Interactions in context:
- [the compound co-treated with bisphenol A] results in decreased expression of CAT mRNA (PMID 28806546)
- [the compound co-treated with bisphenol S] results in decreased expression of CAT mRNA (PMID 28806546)
- [the compound co-treated with bisphenol A] results in decreased expression of IFNPHI1 mRNA (PMID 28806546)
- [the compound co-treated with bisphenol F] results in decreased expression of IFNPHI1 mRNA (PMID 28806546)
- [the compound co-treated with bisphenol S] results in decreased expression of IFNPHI1 mRNA (PMID 28806546)
- [the compound co-treated with bisphenol A] results in increased expression of LYZ mRNA (PMID 28806546)
- [the compound co-treated with bisphenol S] results in increased expression of LYZ mRNA (PMID 28806546)
- [the compound co-treated with bisphenol A] results in increased expression of MMP13A mRNA (PMID 28806546)
- [the compound co-treated with bisphenol S] results in increased expression of MMP13A mRNA (PMID 28806546)
- [the compound co-treated with bisphenol A] results in increased expression of MMP9 mRNA (PMID 28806546)
- [the compound co-treated with bisphenol S] results in increased expression of MMP9 mRNA (PMID 28806546)
- [the compound co-treated with bisphenol A] results in decreased expression of MPX mRNA (PMID 28806546)
- [the compound co-treated with bisphenol F] results in decreased expression of MPX mRNA (PMID 28806546)
- [the compound co-treated with bisphenol A] results in decreased expression of MXA mRNA (PMID 28806546)
- [the compound co-treated with bisphenol F] results in decreased expression of MXA mRNA (PMID 28806546)
- [the compound co-treated with bisphenol S] results in decreased expression of MXA mRNA (PMID 28806546)
- [the compound co-treated with bisphenol A] results in decreased expression of MYD88 mRNA (PMID 28806546)
- [the compound co-treated with bisphenol F] results in decreased expression of MYD88 mRNA (PMID 28806546)
- [the compound co-treated with bisphenol F] results in decreased expression of RAG1 mRNA (PMID 28806546)
- [the compound co-treated with bisphenol S] results in decreased expression of RAG1 mRNA (PMID 28806546)
- [the compound co-treated with bisphenol A] results in decreased expression of RAG2 mRNA (PMID 28806546)
- [the compound co-treated with bisphenol F] results in decreased expression of RAG2 mRNA (PMID 28806546)
- [the compound co-treated with bisphenol S] results in decreased expression of RAG2 mRNA (PMID 28806546)
- [the compound co-treated with bisphenol A] results in decreased expression of SOD1 mRNA (PMID 28806546)
- [the compound co-treated with bisphenol F] results in decreased expression of SOD1 mRNA (PMID 28806546)
- [the compound co-treated with bisphenol S] results in decreased expression of SOD1 mRNA (PMID 28806546)
- [the compound co-treated with bisphenol A] results in decreased expression of SOD2 mRNA (PMID 28806546)
- [the compound co-treated with bisphenol F] results in decreased expression of SOD2 mRNA (PMID 28806546)
- [the compound co-treated with bisphenol S] results in decreased expression of SOD2 mRNA (PMID 28806546)
- [the compound co-treated with bisphenol F] results in decreased expression of TICAM1 mRNA (PMID 28806546)
- [the compound co-treated with bisphenol S] results in decreased expression of TICAM1 mRNA (PMID 28806546)
- [bisphenol A co-treated with the compound] results in decreased expression of TLR2 mRNA (PMID 28806546)
- [bisphenol F co-treated with the compound] results in decreased expression of TLR2 mRNA (PMID 28806546)
- [bisphenol S co-treated with the compound] results in decreased expression of TLR2 mRNA (PMID 28806546)
- [the compound co-treated with bisphenol A] results in decreased expression of TLR3 mRNA (PMID 28806546)
- [the compound co-treated with bisphenol F] results in decreased expression of TLR3 mRNA (PMID 28806546)
- [the compound co-treated with bisphenol S] results in decreased expression of TLR3 mRNA (PMID 28806546)
- [the compound co-treated with bisphenol F] results in decreased expression of TNFA mRNA (PMID 28806546)
- [the compound co-treated with bisphenol S] results in decreased expression of TNFA mRNA (PMID 28806546)

Compound: Poly I-C (MeSH D011070)
